# Lipoprotein lipase (LPL, UniProt P06858)

Organism: Homo sapiens
EC: 3.1.1.34

## Reactions catalysed
TG(16:0/16:0/16:0) + Water => DG(16:0/16:0/0:0) + Palmitic acid
TG(16:0/16:0/16:0) => DG(16:0/16:0/0:0)
TG(16:0/16:0/16:0) => Palmitic acid + DG(16:0/16:0/0:0)
Plasma triglycerides => Free Fatty Acids

## Reactions it takes part in
 => Hydroxymethylglutaryl-CoA synthase, mitochondrial + NADP-dependent malic enzyme + Cholesterol 7-alpha-monooxygenase + 7-alpha-hydroxycholest-4-en-3-one 12-alpha-hydroxylase + Sterol 26-hydroxylase, mitochondrial + Lipoprotein lipase + Long-chain-fatty-acid--CoA ligase 1 + Peroxisomal bifunctional enzyme + Cytochrome P450 4A11 + Non-specific lipid-transfer protein + Peroxisomal acyl-coenzyme A oxidase 2 + Carnitine O-palmitoyltransferase 2, mitochondrial + Long-chain specific acyl-CoA dehydrogenase, mitochondrial + Medium-chain specific acyl-CoA dehydrogenase, mitochondrial
Glucocorticoid receptor (NR3C1)+Cortisol complex => Lipoprotein lipase + Tumor necrosis factor + Adiponectin (ADIPOQ) + Resistin (RETN)
Lipoprotein lipase => Lipoprotein lipase

## Function
The primary function of this lipase is the hydrolysis of triglycerides of circulating chylomicrons and very low density lipoproteins (VLDL). Binding to heparin sulfate proteogylcans at the cell surface is vital to the function. The apolipoprotein, APOC2, acts as a coactivator of LPL activity in the presence of lipids on the luminal surface of vascular endothelium (By similarity).